Thiamine diphosphate biosynthesis in Microcystis aeruginosa (strain NIES-843 / IAM M-2473)

Class: Cofactor biosynthesis

Member: Phosphomethylpyrimidine synthase, gene thiC (MAE_43400), UniProt B0JSK4, EC 4.1.99.17
  5-amino-1-(5-phospho-beta-D-ribosyl)imidazole + S-adenosyl-L-methionine = 4-amino-2-methyl-5-(phosphooxymethyl)pyrimidine + CO + 5'-deoxyadenosine + formate + L-methionine + 3 H(+) [RHEA:24840]
  Cofactors: [4Fe-4S] cluster
  Function: Catalyzes the synthesis of the hydroxymethylpyrimidine phosphate (HMP-P) moiety of thiamine from aminoimidazole ribotide (AIR) in a radical S-adenosyl-L-methionine (SAM)-dependent reaction.
  Evidence for the pathway: by sequence model
